# Solute carrier family 56, sideroflexins
Organism: Homo sapiens
Source: HGNC, mainclass

Members (5):
1. SFXN1, SFXN2, SFXN3, SFXN4, SFXN5